MNXR160069: O antigen flippase

Reaction: Periplasmic O antigen group O:62 repeat unit on undecaprenyl diphosphate carrier (MNXM1094378) [side 1] = Periplasmic O antigen group O:62 repeat unit on undecaprenyl diphosphate carrier (MNXM1094378) [side 2]
Mass and charge balanced. Transport between compartments.

The same reaction in each source database:
- BiGG OA62F (O antigen flippase): Periplasmic O antigen group O:62 repeat unit on undecaprenyl diphosphate carrier [periplasm] = Periplasmic O antigen group O:62 repeat unit on undecaprenyl diphosphate carrier [cytosol]
